Dolichyl-diphosphooligosaccharide--protein glycosyltransferase subunit DAD1 (gene DAD1, UniProt Q5E9C2, BMDBP00841)

Organism: Bos taurus
Type: enzyme
General function: Involved in dolichyl-diphosphooligosaccharide-protein g
Specific function: Subunit of the oligosaccharyl transferase (OST) complex that catalyzes the initial transfer of a defined glycan (Glc(3)Man(9)GlcNAc(2) in eukaryotes) from the lipid carrier dolichol-pyrophosphate to an asparagine residue within an Asn-X-Ser/Thr consensus motif in nascent polypeptide chains, the first step in protein N-glycosylation. N-glycosylation occurs cotranslationally and the complex associates with the Sec61 complex at the channel-forming translocon complex that mediates protein translocation across the endoplasmic reticulum (ER). All subunits are required for a maximal enzyme activity.

Associated metabolites:
L-Asparagine; Dolichyl diphosphate

Pathways:
Protein glycosylation; Protein modification